Organism: Escherichia fergusonii (strain ATCC 35469 / DSM 13698 / CCUG 18766 / IAM 14443 / JCM 21226 / LMG 7866 / NBRC 102419 / NCTC 12128 / CDC 0568-73)

Member: Glycogen debranching enzyme, gene glgX (EFER_3408), UniProt B7LSE2, EC 3.2.1.196
  Hydrolysis of (1->6)-alpha-D-glucosidic linkages to branches with degrees of polymerization of three or four glucose residues in limit dextrin.
  Evidence for the pathway: by sequence model

Pathway: glycogen degradation (glycan degradation) in Escherichia fergusonii (strain ATCC 35469 / DSM 13698 / CCUG 18766 / IAM 14443 / JCM 21226 / LMG 7866 / NBRC 102419 / NCTC 12128 / CDC 0568-73).
